MNXR157194: Exchange reaction for thiomethyl-sulphoxide-acetaminophen-glucuronide in hepatic vein

Reaction: Thiomethyl-sulphoxide-acetaminophen-glucuronide (MNXM744955) [side 1] = Thiomethyl-sulphoxide-acetaminophen-glucuronide (MNXM744955) [side 2]
Mass and charge balanced. Transport between compartments.

The same reaction in each source database:
- BiGG EX_tsacmgluc_e (Exchange reaction for thiomethyl-sulphoxide-acetaminophen-glucuronide in hepatic vein): Thiomethyl-sulphoxide-acetaminophen-glucuronide [model boundary] = Thiomethyl-sulphoxide-acetaminophen-glucuronide [extracellular]
- BiGG TSACMGLUCitr: Thiomethyl-sulphoxide-acetaminophen-glucuronide [endoplasmic reticulum] = Thiomethyl-sulphoxide-acetaminophen-glucuronide [cytosol]
- VMH TSACMGLUCitr: thiomethyl-sulphoxide-acetaminophen-glucuronide [cytosol] => thiomethyl-sulphoxide-acetaminophen-glucuronide [endoplasmic reticulum]
- VMH TSACMGLUCt: thiomethyl-sulphoxide-acetaminophen-glucuronide [extracellular] => thiomethyl-sulphoxide-acetaminophen-glucuronide [cytosol]
- VMH TSACMGLUCtex: thiomethyl-sulphoxide-acetaminophen-glucuronide [extracellular] => thiomethyl-sulphoxide-acetaminophen-glucuronide [periplasm]
